Autophagy and epithelial–mesenchymal transition: an intricate interplay in cancer
Autophagy and epithelial–mesenchymal transition: an intricate interplay in cancer. Mila Gugnoni, et al. Cell Death Dis. 2016 Dec;7(12):e2520. PMC5260980, F2

EMT. (a) Morphological changes in epithelial cancer cells undergoing EMT under growth factors stimulation. EMT is triggered by an interplay between different extracellular signals. Besides TGFβ, the master regulator of EMT, other soluble growth factors like FGF and EGF can concur to activate EMT, which binding to their specific receptors and activating a cascade of intracellular mediators. (b) Schematization of TGFβ signaling pathways driving EMT in cancer. The TGFβ-activated receptors phosphorylate SMAD2/3, priming their dimerization with SMAD4, their translocation into the nucleus and their transcriptional activity. In addition to the SMAD-dependent pathway, TGFβ can directly activate both the MAPK and the PI3K-class I pathways and their respective signaling cascades. All these pathways converge on the regulation of a specific network of transcription factors (TFs). SNAIL, SLUG, ZEB1 and 2, the bHLH transcription factor TWIST, E-proteins (E12/E47) and their repressors Ids are among the most characterized TFs in the regulation of EMT. Once activated, these transcription factors mediate the complex changes in gene expression profile that underlines EMT. The ability of the cells to interact with the surrounding microenvironment has to be completely re-designed during EMT, which is obtained by a complete reorganization of the adhesion molecules profiles on the cell membrane. Epithelial adhesion molecules that mediate the rigid cell–cell junctions are displaced by the cell membrane (either by transcriptional repression or by protein degradation) and are substituted by mesenchymal surface proteins. This process influences cytoskeleton dynamics, leading to actin polymerization and the formation of stress fibers

Candidate Homo sapiens genes, from OCR of the figure and alias matching: EGF, ZEB1, JUP, ZEB2, FN1, VIM, TNC
Candidate Mus musculus genes, from OCR of the figure and alias matching: Egf, Smad4, Smad2, Smad3, Jup, Zeb2, Fn1, Vim, Tnc
